(glycerol phosphate)(16) (cpd16239) in ModelSEED biochemistry

Formed in:
- 15 H2O + Glycerol-3-phosphate + 15 Phosphatidylglycerol <=> 15 1,2-Diacyl-sn-glycerol + (glycerol phosphate)(16) (rxn11313)
Consumed in:
- 9.76 UDP-galactose + 6.08 D-Alanine + (glycerol phosphate)(16) <=> 9.76 UDP + D-alanyl-D-galactosyl-poly(glycerol phosphate) (rxn11314)